Harnessing the Power of Metabolism for Seizure Prevention: Focus on Dietary Treatments
Harnessing the Power of Metabolism for Seizure Prevention: Focus on Dietary Treatments. Adam L. Hartman, et al. Epilepsy Behav. ;26(3):266-272. PMC3562425, F1

Different types of metabolism-based antiseizure treatments (dietary and pharmacological) affect metabolic pathways at different sites. Some processes are affected by more than one type of treatment (i.e., glycolysis, fatty acid oxidation). “Rapalogs” are analogs of rapamycin, modified to decrease toxicity and/or increase specific activity. Specific interventions are shown in ovals; metabolic processes are shown in clear rectangles; and specific metabolites are shown in green rectangles. FBP, fructose-1,6-bisphosphate; LGIT, low glycemic index treatment; mTOR, mammalian target of rapamycin; PPP, pentose phosphate pathway; TCA, tricarboxylic acid cycle; 2DG, 2-deoxy-D-glucose.
